Reaction: (2Z)-2-(hydroxyimino)-N,N-dimethyl-2-(methylsulfanyl)acetamide + CO2 + methylamine = Oxamyl + H(+) + H2O
Mass and charge balanced.
Compounds:
- (2Z)-2-(hydroxyimino)-N,N-dimethyl-2-(methylsulfanyl)acetamide (MNXM1369186; metacycM:CPD-24547), C5H10N2O2S, charge 0, SMILES CS/C(=N\O)C(=O)N(C)C
- CO2 (MNXM13; chebi:16526), CO2, charge 0, SMILES O=C=O
- methylamine (MNXM255; chebi:59338), CH6N, charge 1, SMILES [H]C([H])([H])[N+]([H])([H])[H]
- Oxamyl (MNXM1370885; keggC:C18419), C7H13N3O3S, charge 0, SMILES CNC(=O)O/N=C(\SC)C(=O)N(C)C
- H(+) (MNXM1; mnx:PROTON), H, charge 1, SMILES [H+]
- H2O (WATER; mnx:WATER), H2O, charge 0, SMILES [H]O[H]

The same reaction in each source database:
- MetaCyc: oxamyl + H2O + H+ => (2Z)-2-(hydroxyimino)-N,N-dimethyl-2-(methylsulfanyl)acetamide + methylamine + CO2

Names: N-methylcarbamate hydrolase
EC numbers: 3.5.1.137 (N-methylcarbamate hydrolase)
Source identifiers: MetaCyc RXN-22495
MetaNetX MNXR199349
